Regulon: MleR regulon
Organism: Streptococcus gallolyticus UCN34
Source: RegPrecise 3
Regulator type: Transcription factor
Regulation mode: activator
Size: 3 genes in 2 operons
Method: comparative genomics reconstruction; positions are relative to the first gene's start codon
Biological process: Malate utilization
Effector: L-malate
Regulator family: LysR
Regulator locus tag: GALLO_2050
Regulog: MleR - Streptococcaceae

Regulated operons:
- mleS-mleP. Site: ATAAATATTATTTAT at -111 (score 6). Genes: mleS (GALLO_2049): Malolactic enzyme; mleP (GALLO_2048): Malate permease.
- mleR. Site: ATAAATAATATTTAT at -60 (score 6). Genes: mleR (GALLO_2050): Malate utilization transcrtional regulator MleR, LysR family.
